Type: protein
Organism: Homo sapiens

Targets:
[this protein] destabilizes IRF3 by polyubiquitination. PMID 25763818
[this protein] destabilizes IRF3 by ubiquitination at Lys70, Lys87. PMID 25763818
[this protein] down-regulates the quantity of NEIL1 by ubiquitination. PMID 27924031
[this protein] destabilizes NTHL1 by ubiquitination. PMID 29610152

Regulator: TRIM26
Identifier: Q12899
Protein name: Tripartite motif-containing protein 26